One subsystem of OptFlux repository model iCyp752, a genome-scale metabolic model of an organism that the file does not name: 53 reactions and 43 genes.
The model file names no subsystems; reactions are grouped by the subsystem or pathway that their identifiers have in BiGG, VMH, KEGG or MetaCyc, so a group may be only a fragment of its pathway.

1. ATP:AMP phosphotransferase, EC 2.7.4.3
   ATP + AMP <-> 2 ADP  (cytosol)
   Genes: PCC8801_0233

2. 5'-nucleotidase (AMP), EC 3.1.3.5
   H2O + AMP -> H+ + Phosphate + Adenosine  (cytosol)
   Genes: PCC8801_0825

3. Adenosine aminohydrolase, EC 3.5.4.4
   H2O + H+ + Adenosine -> NH3 + Inosine  (cytosol)
   Genes: PCC8801_4213

4. Adenosine ribohydrolase, EC 3.2.2.1
   H2O + Adenosine -> Adenine + D-Ribose  (cytosol)

5. AMP:pyrophosphate phosphoribosyltransferase, EC 2.4.2.7
   Adenine + PRPP -> PPi + AMP  (cytosol)
   Genes: PCC8801_4333

6. ATP:nucleoside-diphosphate phosphatransferase, EC 2.7.4.6
   ATP + GDP <-> ADP + GTP  (cytosol)
   Genes: PCC8801_2188

7. GTP phosphohydrolase (vesicle-releasing), EC 3.6.5.3
   H2O + GTP -> H+ + Phosphate + GDP  (cytosol)
   Genes: PCC8801_0770 and PCC8801_1336 and PCC8801_1536 and PCC8801_1537 and PCC8801_1366

8. Guanosine 5'-triphosphate pyrophosphohydrolase, EC 3.6.1.19
   H2O + GTP -> H+ + PPi + GMP  (cytosol)
   Genes: PCC8801_0199

9. ATP:(d)GMP phosphotransferase, EC 2.7.4.8
   ATP + GMP -> ADP + GDP  (cytosol)
   Genes: PCC8801_0195

10. 5'-nucleotidase (GMP), EC 3.1.3.5
   H2O + GMP -> H+ + Phosphate + Guanosine  (cytosol)
   Genes: PCC8801_0825

11. ATP:GTP 3'-pyrophosphotransferase, EC 2.7.6.5
   ATP + GTP -> AMP + Guanosine 5'-triphosphate,3'-diphosphate  (cytosol)
   Genes: PCC8801_1433

12. Guanosine 3'-diphosphate 5'-triphosphate 5'-phosphohydrolase, EC 3.6.1.11, 3.6.1.40
   H2O + Guanosine 5'-triphosphate,3'-diphosphate <-> H+ + Phosphate + Guanosine 3',5'-bis(diphosphate)  (cytosol)
   Genes: PCC8801_3658

13. Guanosine-3',5'-bis(diphosphate) 3'-pyrophosphohydrolase, EC 3.1.7.2
   H2O + Guanosine 3',5'-bis(diphosphate) -> PPi + GDP  (cytosol)
   Genes: PCC8801_1433

14. ADPribose ribophosphohydrolase, EC 3.6.1.13
   H2O + ADPribose -> 2 H+ + AMP + ribose-5-phosphate  (cytosol)
   Genes: PCC8801_1440 or PCC8801_2639

15. 5-Phosphoribosylamine:pyrophosphate phosphoribosyltransferase, EC 2.4.2.14
   H2O + L-Glutamine + PRPP -> L-Glutamate + PPi + 5-Phosphoribosylamine  (cytosol)
   Genes: PCC8801_4178

16. 5-Phospho-D-ribosylamine:glycine ligase (ADP-forming), EC 6.3.4.13
   ATP + Glycine + 5-Phosphoribosylamine -> H+ + ADP + Phosphate + GAR  (cytosol)
   Genes: PCC8801_3997

17. 10-Formyltetrahydrofolate:5'-phosphoribosylglycinamide, EC 2.1.2.2
   10-Formyltetrahydrofolate + GAR <-> H+ + Tetrahydrofolate + N-Formyl-GAR  (cytosol)
   Genes: PCC8801_1102

18. 10-Formyltetrahydrofolate:5'-phosphoribosyl-5-amino-4-, EC 2.1.2.3
   10-Formyltetrahydrofolate + AICAR <-> Tetrahydrofolate + FAICAR  (cytosol)
   Genes: PCC8801_1316

19. IMP 1,2-hydrolase (decyclizing), EC 3.5.4.10
   H2O + IMP <-> FAICAR  (cytosol)
   Genes: PCC8801_1316

20. 5'-Phosphoribosylformylglycinamide:L-glutamine amido-ligase, EC 6.3.5.3
   H2O + ATP + L-Glutamine + N-Formyl-GAR -> L-Glutamate + H+ + ADP + Phosphate + 5'-Phosphoribosylformylglycinamidine  (cytosol)
   Genes: PCC8801_3688 and PCC8801_4136 and PCC8801_4135

21. 2-(Formamido)-N1-(5-phosphoribosyl)acetamidine cyclo-ligase, EC 6.3.3.1
   ATP + 5'-Phosphoribosylformylglycinamidine -> H+ + ADP + Phosphate + AIR  (cytosol)
   Genes: PCC8801_3499

22. 5'-nucleotidase (IMP), EC 3.1.3.5
   H2O + IMP -> H+ + Phosphate + Inosine  (cytosol)
   Genes: PCC8801_0825

23. IMP:NAD+ oxidoreductase, EC 1.1.1.205
   H2O + NAD + IMP -> NADH + H+ + XMP  (cytosol)
   Genes: PCC8801_0365

24. Xanthosine-5'-phosphate:ammonia ligase (AMP-forming), EC 6.3.5.2
   NH3 + ATP + XMP -> H+ + PPi + AMP + GMP  (cytosol)
   Genes: PCC8801_0694

25. Xanthosine-5'-phosphate:L-glutamine amido-ligase (AMP-forming), EC 6.3.5.2
   H2O + ATP + L-Glutamine + XMP -> L-Glutamate + H+ + PPi + AMP + GMP  (cytosol)
   Genes: PCC8801_0694

26. 5'-nucleotidase (XMP), EC 3.1.3.5
   H2O + XMP -> H+ + Phosphate + Xanthosine  (cytosol)
   Genes: PCC8801_0825

27. IMP:L-aspartate ligase (GDP-forming), EC 6.3.4.4
   L-Aspartate + GTP + IMP -> 2 H+ + Phosphate + GDP + Adenylosuccinate  (cytosol)
   Genes: PCC8801_0706

28. N6-(1,2-Dicarboxyethyl)AMP AMP-lyase, EC 4.3.2.2
   Adenylosuccinate <-> AMP + Fumarate  (cytosol)
   Genes: PCC8801_3530

29. 1-(5'-Phosphoribosyl)-5-amino-4-(N-succinocarboxamide)-imidazole, EC 4.3.2.2
   SAICAR <-> Fumarate + AICAR  (cytosol)
   Genes: PCC8801_3530

30. 5-formaminoimidazole-4-carboxamide-1-beta-D-ribofuranosyl, EC 6.3.4.-
   ATP + Formate + AICAR -> ADP + Phosphate + FAICAR  (cytosol)
   Genes: PCC8801_0185

31. GMP:pyrophosphate phosphoribosyltransferase, EC 2.4.2.7
   PRPP + Guanine -> PPi + GMP  (cytosol)
   Genes: PCC8801_4333

32. ATP:AMP phosphotransferase, EC 2.7.4.11
   ATP + dAMP <-> ADP + dADP  (cytosol)
   Genes: PCC8801_0233

33. ATP:nucleoside-diphosphate phosphatransferase, EC 2.7.4.6
   ATP + dADP <-> ADP + dATP  (cytosol)
   Genes: PCC8801_2188

34. 5'-nucleotidase (dAMP), EC 3.1.3.5
   H2O + dAMP -> H+ + Phosphate + Deoxyadenosine  (cytosol)
   Genes: PCC8801_0825

35. Deoxyadenosine aminohydrolase, EC 3.5.4.4
   H2O + H+ + Deoxyadenosine -> NH3 + Deoxyinosine  (cytosol)
   Genes: PCC8801_4213

36. ATP:nucleoside-diphosphate phosphatransferase, EC 2.7.4.6
   ATP + dIDP <-> ADP + dITP  (cytosol)
   Genes: PCC8801_2188

37. 1-(5-Phosphoribosyl)-5-amino-4-carboxyimidazole:L-aspartate ligase, EC 6.3.2.6
   L-Aspartate + ATP + 5'-Phosphoribosyl-4-carboxy-5-aminoimidazole <-> H+ + ADP + Phosphate + SAICAR  (cytosol)
   Genes: PCC8801_0356

38. Ribonucleotide reductase: ADP, EC 1.17.4.1
   ADP + trdrd -> H2O + trdox + dADP  (cytosol)
   Genes: PCC8801_4301 and PCC8801_4305

39. Ribonucleotide reductase: GDP, EC 1.17.4.1
   GDP + trdrd -> H2O + trdox + dGDP  (cytosol)
   Genes: PCC8801_4301 and PCC8801_4305

40. ATP:nucleoside-diphosphate phosphatransferase, EC 2.7.4.6
   ATP + dGDP <-> ADP + dGTP  (cytosol)
   Genes: PCC8801_2188

41. 2'-Deoxyguanosine 5'-triphosphate pyrophosphohydrolase, EC 3.6.1.19
   H2O + dGTP -> H+ + PPi + dGMP  (cytosol)
   Genes: PCC8801_0199

42. 5'-nucleotidase (dGMP), EC 3.1.3.5
   H2O + dGMP -> H+ + Phosphate + Deoxyguanosine  (cytosol)
   Genes: PCC8801_0825

43. ATP:(d)GMP phosphotransferase, EC 2.7.4.8
   ATP + dGMP <-> ADP + dGDP  (cytosol)
   Genes: PCC8801_0195

44. ADP:ATP adenylyltransferase, EC 2.7.7.53
   ATP + ADP -> H+ + Phosphate + AppppA  (cytosol)
   Genes: PCC8801_4080

45. ATP pyrophosphohydrolase, EC 3.6.1.8
   H2O + ATP -> H+ + PPi + AMP  (cytosol)
   Genes: PCC8801_0199

46. ATP phosphohydrolase (protein-secreting), EC 3.6.3.3
   H2O + ATP -> H+ + ADP + Phosphate  (cytosol)
   Genes: PCC8801_1553 or PCC8801_3619

47. GTP pyrophosphate-lyase (cyclizing), EC 4.6.1.1
   GTP -> PPi + cGMP  (cytosol)
   Genes: PCC8801_1264 or PCC8801_2545

48. ATP pyrophosphate-lyase (cyclizing), EC 4.6.1.1
   ATP -> PPi + cAMP  (cytosol)
   Genes: PCC8801_1264 or PCC8801_2545

49. 1-(5-Phospho-D-ribosyl)-5-amino-4-imidazolecarboxylate carboxy-lyase, EC 4.1.1.21
   H+ + 5'-Phosphoribosyl-4-carboxy-5-aminoimidazole -> CO2 + AIR  (cytosol)
   Genes: (PCC8801_3164) and (PCC8801_0574)

50. ATP:carbamate phosphotransferase, EC 2.7.2.2
   NH3 + ATP + CO2 <-> H+ + ADP + Carbamoylphosphate  (cytosol)
   Genes: PCC8801_2359

51. ATP:adenylylsulfate 3'-phosphotransferase, EC 2.7.1.25
   ATP + APS -> H+ + ADP + 3-phosphoadenylylsulfate  (cytosol)
   Genes: PCC8801_3998

52. ATP:sulfate adenylyltransferase, EC 2.7.7.4
   H+ + ATP + Sulfate -> PPi + APS  (cytosol)
   Genes: PCC8801_0556 and PCC8801_2232

53. APS:ATP adenylyltransferase, EC 2.7.7.53
   ATP + APS -> AppppA + Sulfate  (cytosol)
   Genes: PCC8801_4080

Genes: PCC8801_0233, PCC8801_0825, PCC8801_4333, PCC8801_2188, PCC8801_0195, PCC8801_0770, PCC8801_1336, PCC8801_1536, PCC8801_1537, PCC8801_1366, PCC8801_1433, PCC8801_0199, PCC8801_1440, PCC8801_2639, PCC8801_4178, PCC8801_3530, PCC8801_1316, PCC8801_0365, PCC8801_0706, PCC8801_0694, PCC8801_4213, PCC8801_3997, PCC8801_3499, PCC8801_1102, PCC8801_3688, PCC8801_4136, PCC8801_4135, PCC8801_0356, PCC8801_4301, PCC8801_4305, PCC8801_4080, PCC8801_3998, PCC8801_0556, PCC8801_2232, PCC8801_3658, PCC8801_0185, PCC8801_1553, PCC8801_3619, PCC8801_1264, PCC8801_2545, PCC8801_3164, PCC8801_0574, PCC8801_2359

Subsystem: Purine metabolism